MNXR171358: reaction in the MetaNetX namespace

Reaction: H(+) (MNXM1) + D-cellotetraonate (MNXM747013) = D-cellotetraono-1,5-lactone (MNXM747009) + H2O (WATER)
Mass and charge balanced.
Compounds:
- H(+) (MNXM1; mnx:PROTON), H, charge 1, SMILES [H+]
- D-cellotetraonate (MNXM747013; chebi:143176), C24H41O22, charge -1, SMILES O=C([O-])[C@H](O)[C@@H](O)[C@H](O[C@@H]1O[C@H](CO)[C@@H](O[C@@H]2O[C@H](CO)[C@@H](O[C@@H]3O[C@H](CO)[C@@H](O)[C@H](O)[C@H]3O)[C@H](O)[C@H]2O)[C@H](O)[C@H]1O)[C@H](O)CO
- D-cellotetraono-1,5-lactone (MNXM747009; chebi:143172), C24H40O21, charge 0, SMILES O=C1O[C@H](CO)[C@@H](O[C@@H]2O[C@H](CO)[C@@H](O[C@@H]3O[C@H](CO)[C@@H](O[C@@H]4O[C@H](CO)[C@@H](O)[C@H](O)[C@H]4O)[C@H](O)[C@H]3O)[C@H](O)[C@H]2O)[C@H](O)[C@H]1O
- H2O (WATER; mnx:WATER), H2O, charge 0, SMILES [H]O[H]

The same reaction in each source database:
- Rhea 59696: D-cellotetraono-1,5-lactone + H2O = D-cellotetraonate + H(+)
